Yellow-y Functions in Egg Melanization and Chorion Morphology of the Asian Tiger Mosquito, Aedes albopictus
Yellow-y Functions in Egg Melanization and Chorion Morphology of the Asian Tiger Mosquito, Aedes albopictus . Mi Young Noh, et al. Front Cell Dev Biol. 2021;9:769788. PMC8716798, F1

Proposed melanin and quinoid pigment biosynthetic pathway. Tyrosine and dopamine are major precursors for synthesis of black melanin and N-acylquinoid-derived pigments. Yellow protein, which converts dopaminechrome to dihydroxyindole (DHI) and accelerates melanin biosynthesis, is highlighted in red. DOPA, 3,4-dihydroxyphenylalanine; Dopamine, 4-(2-aminoethyl)benzene-1,2-diol; DHI, 5, 6-dihydroxyindole; NBAD, N-β-alanyldopamine; NADA, N-acetyldopamine; TH, tyrosine hydroxylase; DDC, DOPA decarboxylase; Lac2, laccase 2; ADC, aspartate 1-decarboxylase; Ebony, N-β-alanyldopamine synthase; Tan, NBAD hydrolase; NAT1, arylalkylamine N-acetyltransferase 1.

Possible Homo sapiens genes, matched automatically to the figure's text: DDC, NAT1, EIF4G2, SLC6A2, SLC38A3, SLC38A6, AZIN2, GADL1
